MNXR169855: ATP:D-erythronate 4-phosphotransferase

Reaction: 4-phospho-D-erythronate + H(+) + ADP = D-erythronate + ATP
Mass and charge balanced.
EC numbers: 2.7.1.220 (D-erythronate 4-kinase)

The same reaction in each source database:
- KEGG R11803 (ATP:D-erythronate 4-phosphotransferase): ATP + D-Erythronate <=> ADP + 4-Phospho-D-erythronate
- MetaCyc RXN-18597: ATP + D-erythronate => ADP + 4-phospho-D-erythronate + H+
- Rhea 52392: D-erythronate + ATP = 4-phospho-D-erythronate + ADP + H(+)
- ModelSEED rxn45198: ATP + (2R,3R)-2,3,4-trihydroxybutanoate = ADP + H+ + 4-Phosphoerythronate
